MNXR105829: Y+LAT2 Utilized transport

Reaction: L-alanine (MNXM1105732) [side 1] + L-lysine (MNXM1364268) [side 2] + Na(+) (MNXM27) [side 1] = L-alanine (MNXM1105732) [side 2] + L-lysine (MNXM1364268) [side 1] + Na(+) (MNXM27) [side 2]
Mass and charge balanced. Transport between compartments.

The same reaction in each source database:
- BiGG r1917 (Y+LAT2 Utilized transport): L-Alanine [cytosol] + Sodium [cytosol] + L-Lysine [extracellular] = L-Lysine [cytosol] + L-Alanine [extracellular] + Sodium [extracellular]
- VMH r1917: Sodium [extracellular] + L-alanine [extracellular] + L-lysine [cytosol] => Sodium [cytosol] + L-alanine [cytosol] + L-lysine [extracellular]
